Organism: Burkholderia vietnamiensis (strain G4 / LMG 22486) (Burkholderia cepacia (strain R1808))

Sub-pathway: L-seryl-tRNA(Sec) from L-serine and tRNA(Sec)
Step 1 of 1: Serine--tRNA ligase, gene serS (Bcep1808_0895), UniProt A4JCA3, EC 6.1.1.11
  tRNA(Ser) + L-serine + ATP = L-seryl-tRNA(Ser) + AMP + diphosphate + H(+) [RHEA:12292]
  tRNA(Sec) + L-serine + ATP = L-seryl-tRNA(Sec) + AMP + diphosphate + H(+) [RHEA:42580]
  Location: Cytoplasm
  Function: Catalyzes the attachment of serine to tRNA(Ser). Is also able to aminoacylate tRNA(Sec) with serine, to form the misacylated tRNA L-seryl-tRNA(Sec), which will be further converted into selenocysteinyl-tRNA(Sec).
  Evidence for the pathway: by sequence model

Pathway: selenocysteinyl-tRNA(Sec) biosynthesis (aminoacyl-trna biosynthesis) in Burkholderia vietnamiensis (strain G4 / LMG 22486) (Burkholderia cepacia (strain R1808)).
